Pathway figure: A) Experimental design depicting the sampling time points represented as days post hatching (dph) during the different gonad developmental stages covered by the study
Paper: Involvement of the retinoic acid signaling pathway in sex differentiation and pubertal development in the European sea bass Dicentrarchus labrax. Paula Medina, et al. Heliyon. 2019 Feb;5(2):e01201. PMC6365411, Fig. 1
Text mining of the figure suggests these Homo sapiens genes: VIT, RBP4, STRA6, CRABP1, ALDH1A2, ALDH1A3

Caption: A) Experimental design depicting the sampling time points represented as days post hatching (dph) during the different gonad developmental stages covered by the study. Vertical arrows link the different sampling points with their developmental stage and their corresponding period (in italics) during puberty in European sea bass. Abbreviations: undifferentiated ovary (UnO), undifferentiated testis (UnT), early differentiated testis (EdT), immature differentiated testis (IdT), early recrudescent testis (ErT), previtellogenesis (Pvit), vitellogenesis (Vit), maturation (Mat) and ovulation (Ovu). B) Schematic representation of the retinoic acid signaling pathway. Genes for which their expression levels were assessed in the study are represented in bold. Dotted line stands for binding protein interactions. Abbreviations: retinol (ROL), retinoid binding protein 4 (rbp4), stimulated by retinoic acid 6 (stra6), retinal (RAL), lecithin retinol acyltransferase (lrat), alcohol dehydrogenase (adh), aldehyde dehydrogenase 1a2 (aldh1a2), aldehyde dehydrogenase 1a3 (aldh1a3), retinoic acid (RA), cellular retinoid binding protein 1 (crabp1), polar molecules product of RA degradation (4-oxo-RA), retinoid receptor x, isoform a (rxra), retinoic acid receptor, isoform a (rara), peroxisome proliferator-activated receptor, isoform g (pparg), retinoic acid response element (rare).
